Signaling pathway how PERK activation affects Akt-activation and synaptic function
ER Stress, CREB, and Memory: A Tangled Emerging Link in Disease. Nilkantha Sen. Neuroscientist. 2019 Oct;25(5):420-433. PMC6535379, F3

Signaling pathway how PERK activation affects Akt-activation and synaptic function. Traumatic brain injury (TBI) activates endoplasmic reticulum (ER) stress, whichin turn phosphorylates PERK and subsequently induces GADD34 expression by triggering ATF4. GADD34 interacts with an E3 ligase TRAF6 can interact with Akt to facilitate the phosphorylation of Akt at T308. The interaction between GADD34 and TRAF6 prevents the interaction between TRAF6 and Akt, and as a result, the phosphorylation of Akt was decreased significantly after TBI. Since Akt is essential for cell survival, the decrease in its phosphorylation leadsto its inactivation and induces neuronal death and synaptic dysfunction after TBI.

Automatic matches of the figure's words to Homo sapiens gene names (unchecked): AKT2, ATF4, EIF2AK3, AKT3, PPP1R15A, AKT1
